ALDH1A1 (HGNC:402)
Organism: Homo sapiens
Type: Gene Ontology causal activity model

Activities:
1. aldehyde dehydrogenase (NAD+) activity, enabled by ALDH1A1 [direct assay: PMID 23444097]

Gene products: ALDH1A1